Caption: The IRE1 pathway. In normal growth conditions, the sensor molecule IRE1 is an inactive monomer, whereas IRE1 forms an active oligomer in response to ER stress. Activated IRE1 converts unspliced XBP1 mRNA to mature mRNA by the cytoplasmic mRNA splicing. From mature XBP1 mRNA, an active transcription factor pXBP1(S) is translated and activates the transcription of ERAD genes through binding to the enhancer UPRE.
Paper: The essential biology of the endoplasmic reticulum stress response for structural and computational biologists. Sadao Wakabayashi, et al. Comput Struct Biotechnol J. 2013;6:e201303010. PMC3962220, F3
Pathway figure: The IRE1 pathway
